MIR372: innate immunity interactions
Curated in InnateDB. Organism: Homo sapiens.

NFIB interacts with MIR372 (transcriptional regulation; MIR372 rna, NFIB rna). enzymatic study, hepatocyte, hepatoma cell line, PMID 21608007